Multidrug resistance protein MdtL (mdtL, b3710, UniProt P31462)

Organism: Escherichia coli K-12 MG1655
General function: response to antibiotic
Specific function: Confers resistance to chloramphenicol.

Gene Ontology
Function: drug transmembrane transport; integral component of membrane; plasma membrane; response to antibiotic; transporter activity